A workable model linking carbon catabolite regulation of social behaviors (gliding, sporulation, and toxin production) with disease progression in C
Carbon Catabolite Repression of Type IV Pilus-Dependent Gliding Motility in the Anaerobic Pathogen Clostridium perfringens  . Marcelo Mendez, et al. J Bacteriol. 2008 Jan;190(1):48-60. PMC2223757, FIG. 9

A workable model linking carbon catabolite regulation of social behaviors (gliding, sporulation, and toxin production) with disease progression in C. perfringens. In this hypothetical but realistic scenario, toxigenic, vegetative C. perfringens cells that reach the lumen of a human or animal gastrointestinal (GI) tract, where the basal luminal concentrations of glucose are normally lower than 0.5% (), have the possibility of undergoing at least two different differentiation pathways: sporulation and/or gliding development. In the first case, the activation of the key transcription factor Spo0A by inorganic phosphate (Pi) present in the intestinal lumen triggers spore morphogenesis and enterotoxin (CPE) production (). In the case of gliding development (left), unknown signals that might be linked to cell-cell and cell-surface interactions (double arrows) orchestrate the spatial and temporal organization of the cells to the onset of gliding. The progression of either developmental program (sporulation or gliding) would not exclude the occurrence of the other alternative pathway: sporulation and CPE production would take place in the lumen of the GI tract while gliding motility and vegetative toxin synthesis (i.e., collagenase production) would take place in association with the intestinal mucosa. The key role of glucose (representing the occurrence of CcpA-mediated carbon catabolite regulation when the level of the sugar is at least 1%) as a repressor of sporulation (, ) and gliding (this study) development is indicated. This regulatory blockage derives from the inhibition of enterotoxin (, ) and vegetative-linked toxin (, ) production in Clostridium spp. The novel role of CcpA as an activator of sporulation () and gliding proficiency (this study) is also shown. The development of inhibitors (e.g., monosaccharide analogs) that block the onsets of gliding and/or sporulation or antagonists that interfere with the positive role of CcpA on toxin production would contribute to combating the outbreak and dissemination of clostridial diseases.

Automatic matches of the figure's words to Homo sapiens gene names (unchecked): GNAI2, GNAI3, GNAZ, GNAT1, GNAT3, GNAI1, GNAT2, GNAO1
